Organism: Bdellovibrio bacteriovorus (strain ATCC 15356 / DSM 50701 / NCIMB 9529 / HD100)

Sub-pathway: succinate from succinyl-CoA (ligase route)
Step 1 of 1: Succinate--CoA ligase [ADP-forming] subunit beta, gene sucC (Bd3810), UniProt Q6MGW1, EC 6.2.1.5
  succinyl-CoA + ADP + phosphate => succinate + ATP + CoA [RHEA:17661]
  succinyl-CoA + GDP + phosphate => GTP + succinate + CoA [RHEA:22120]
  Cofactors: Mg(2+)
  Function: Succinyl-CoA synthetase functions in the citric acid cycle (TCA), coupling the hydrolysis of succinyl-CoA to the synthesis of either ATP or GTP and thus represents the only step of substrate-level phosphorylation in the TCA. The beta subunit provides nucleotide specificity of the enzyme and binds the substrate succinate, while the binding sites for coenzyme A and phosphate are found in the alpha subunit.
  Evidence for the pathway: by sequence model

Pathway: tricarboxylic acid cycle (carbohydrate metabolism) in Bdellovibrio bacteriovorus (strain ATCC 15356 / DSM 50701 / NCIMB 9529 / HD100).
